OptFlux repository model iAP358: Phenylalanine, tyrosine and tryptophan biosynthesis
Organism: an organism that the file does not name
19 reactions.

1. aroF (aroF_1)
   H2O + D-erythrose 4-phosphate + phosphoenolpyruvate -> phosphate + 2-dehydro-3-deoxy-D-arabino-heptonate 7-phosphate  (cytoplasm)

2. aroB (aroB_1)
   2-dehydro-3-deoxy-D-arabino-heptonate 7-phosphate -> 3-dehydroquinate + phosphate  (cytoplasm)

3. aroD (aroD_1)
   3-dehydroquinate <-> H2O + 5-dehydroshikimate  (cytoplasm)

4. aroE (aroE_1)
   H(+) + NADPH + 5-dehydroshikimate <-> NADP(+) + shikimate  (cytoplasm)

5. aroK (aroK_1)
   ATP + H(+) + shikimate -> ADP + 3-phosphoshikimate  (cytoplasm)

6. aroA (aroA_1)
   phosphoenolpyruvate + 3-phosphoshikimate <-> 5-O-(1-carboxyvinyl)-3-phosphoshikimate + phosphate  (cytoplasm)

7. aroC (aroC_1)
   5-O-(1-carboxyvinyl)-3-phosphoshikimate -> chorismate + phosphate  (cytoplasm)

8. trpE (trpE_1)
   chorismate + NH3 -> pyruvate + anthranilate  (cytoplasm)

9. trpD (trpD_1)
   anthranilate + 5-phospho-alpha-D-ribose 1-diphosphate <-> N-(5-phospho-beta-D-ribosyl)-anthranilate + diphosphate  (cytoplasm)

10. trpF (trpF_1)
   N-(5-phospho-beta-D-ribosyl)-anthranilate -> 1-(2-carboxyphenylamino)-1-deoxy-D-ribulose 5-phosphate  (cytoplasm)

11. trpC (trpC_1)
   1-(2-carboxyphenylamino)-1-deoxy-D-ribulose 5-phosphate -> CO2 + H2O + 1-(indol-3-yl)glycerol 3-phosphate  (cytoplasm)

12. trpA (trpA_1)
   L-serine + 1-(indol-3-yl)glycerol 3-phosphate <-> L-tryptophan + H2O + D-glyceraldehyde 3-phosphate  (cytoplasm)

13. trpB (trpB_1)
   indol + L-serine <-> L-tryptophan + H2O  (cytoplasm)

14. trpG (trpG_1)
   L-glutamine + chorismate -> pyruvate + anthranilate + H(+) + L-glutamate  (cytoplasm)

15. ywiC (ywiC_1)
   chorismate <-> prephenate-phe  (cytoplasm)

16. pheA (pheA_1)
   prephenate-phe <-> CO2 + phenylpyruvate + H2O  (cytoplasm)

17. ywiC (ywiC_2)
   chorismate <-> prephenate-tyr  (cytoplasm)

18. tyrA (tyrA_1)
   prephenate-tyr + NAD(+) <-> CO2 + H(+) + NADH + 4-hydroxyphenylpyruvate  (cytoplasm)

19. aroH (aroH_1)
   H2O + D-erythrose 4-phosphate + phosphoenolpyruvate -> phosphate + 2-dehydro-3-deoxy-D-arabino-heptonate 7-phosphate  (cytoplasm)